ZNF512: innate immunity interactions
Curated in InnateDB. Organism: Homo sapiens.

RNF2 interacts with ZNF512 (physical association). anti bait coimmunoprecipitation, epithelial cell, prostate gland, PMID 24457600; affinity chromatography technology, PMID 24457600